# C8y-C8y:N1a+*-*+O5x:C8y+N5x-C8y+N4x; N5x-N4x:*-*:C8y+C8y-C8y+C8y
KEGG reaction class RC00514 (atom-type changes at the reaction centre, the different atoms and the matched atoms)

## Substrate-product pairs
Thymine / 5-Methylcytosine
5'-Deoxy-5-fluorouridine / 5'-Deoxy-5-fluorocytidine

## Reactions
5-Methylcytosine + H2O <=> Thymine + Ammonia (R01411)
5'-Deoxy-5-fluorocytidine + H2O <=> 5'-Deoxy-5-fluorouridine + Ammonia (R08221)

## Pathways
Pyrimidine metabolism (rn00240)
Drug metabolism - other enzymes (rn00983)
Metabolic pathways (rn01100)

## Orthologs
cytosine/creatinine deaminase [EC:3.5.4.1 3.5.4.21] (K01485)
cytidine deaminase [EC:3.5.4.5] (K01489)
cytosine/creatinine deaminase [EC:3.5.4.1 3.5.4.21] (K03365)
cytidine deaminase [EC:3.5.4.5] (K28865)
